Pathway: L-arginine biosynthesis
Organism: Bordetella bronchiseptica (strain ATCC BAA-588 / NCTC 13252 / RB50) (Alcaligenes bronchisepticus)

Class: Amino-acid biosynthesis

Sub-pathway: L-arginine from L-ornithine and carbamoyl phosphate
Step 1 of 3: Ornithine carbamoyltransferase, gene argF (BB1987), UniProt Q7WKW6, EC 2.1.3.3
  carbamoyl phosphate + L-ornithine = L-citrulline + phosphate + H(+) [RHEA:19513]
  Location: Cytoplasm
  Function: Reversibly catalyzes the transfer of the carbamoyl group from carbamoyl phosphate (CP) to the N(epsilon) atom of ornithine (ORN) to produce L-citrulline.
  Evidence for the pathway: by sequence model
Step 2 of 3: Argininosuccinate synthase, gene argG (BB1986), UniProt Q7WKW7, EC 6.3.4.5
  L-citrulline + L-aspartate + ATP = 2-(N(omega)-L-arginino)succinate + AMP + diphosphate + H(+) [RHEA:10932]
  Location: Cytoplasm
  Evidence for the pathway: by sequence model
Step 3 of 3: Argininosuccinate lyase, gene argH (BB2507), UniProt Q7WJI7, EC 4.3.2.1
  2-(N(omega)-L-arginino)succinate = fumarate + L-arginine [RHEA:24020]
  Location: Cytoplasm
  Evidence for the pathway: by sequence model

Sub-pathway: L-ornithine and N-acetyl-L-glutamate from L-glutamate and N(2)-acetyl-L-ornithine (cyclic)
Step 1 of 1: Arginine biosynthesis bifunctional protein ArgJ, gene argJ (BB4426), UniProt Q7WF54, EC 2.3.1.35, 2.3.1.1
  N(2)-acetyl-L-ornithine + L-glutamate = N-acetyl-L-glutamate + L-ornithine [RHEA:15349]
  L-glutamate + acetyl-CoA = N-acetyl-L-glutamate + CoA + H(+) [RHEA:24292]
  Location: Cytoplasm
  Function: Catalyzes two activities which are involved in the cyclic version of arginine biosynthesis: the synthesis of N-acetylglutamate from glutamate and acetyl-CoA as the acetyl donor, and of ornithine by transacetylation between N(2)-acetylornithine and glutamate.
  Evidence for the pathway: by sequence model

Sub-pathway: N(2)-acetyl-L-ornithine from L-glutamate
Step 1 of 4: Arginine biosynthesis bifunctional protein ArgJ, gene argJ (BB4426), UniProt Q7WF54, EC 2.3.1.35, 2.3.1.1
  N(2)-acetyl-L-ornithine + L-glutamate = N-acetyl-L-glutamate + L-ornithine [RHEA:15349]
  L-glutamate + acetyl-CoA = N-acetyl-L-glutamate + CoA + H(+) [RHEA:24292]
  Location: Cytoplasm
  Function: Catalyzes two activities which are involved in the cyclic version of arginine biosynthesis: the synthesis of N-acetylglutamate from glutamate and acetyl-CoA as the acetyl donor, and of ornithine by transacetylation between N(2)-acetylornithine and glutamate.
  Evidence for the pathway: by sequence model
Step 2 of 4: Acetylglutamate kinase, gene argB (BB4520), UniProt Q7WEW1, EC 2.7.2.8
  N-acetyl-L-glutamate + ATP = N-acetyl-L-glutamyl 5-phosphate + ADP [RHEA:14629]
  Location: Cytoplasm
  Function: Catalyzes the ATP-dependent phosphorylation of N-acetyl-L-glutamate.
  Evidence for the pathway: by sequence model
Step 3 of 4: N-acetyl-gamma-glutamyl-phosphate reductase, gene argC (BB4355), UniProt Q7WFC5, EC 1.2.1.38
  N-acetyl-L-glutamate 5-semialdehyde + phosphate + NADP(+) = N-acetyl-L-glutamyl 5-phosphate + NADPH + H(+) [RHEA:21588]
  Location: Cytoplasm
  Evidence for the pathway: by sequence model
Step 4 of 4: Acetylornithine aminotransferase 1, gene argD1 (BB1988), UniProt Q7WKW5, EC 2.6.1.11
  N(2)-acetyl-L-ornithine + 2-oxoglutarate = N-acetyl-L-glutamate 5-semialdehyde + L-glutamate [RHEA:18049]
  Cofactors: pyridoxal 5'-phosphate
  Location: Cytoplasm
  Evidence for the pathway: by sequence model
Step 4 of 4: Acetylornithine aminotransferase 2, gene argD2 (BB4951), UniProt Q7WDN7, EC 2.6.1.11
  N(2)-acetyl-L-ornithine + 2-oxoglutarate = N-acetyl-L-glutamate 5-semialdehyde + L-glutamate [RHEA:18049]
  Cofactors: pyridoxal 5'-phosphate
  Location: Cytoplasm
  Evidence for the pathway: by sequence model
